Text mining of the figure suggests these Homo sapiens genes: EGFR, CTNNB1, ERBB2, ERBB3, RAC1, APC, BCL9, CCND1

Caption: Schematic representation of the E-cadherin (E-cad) interactions and signaling pathway. Newly synthesized E-cad are transported from the Golgi apparatus to the cell surface where they are available to engagement in intercellular interactions. The model presented reflects evidence that E-cad homodimers are involved in adherens’ junctions. Loss of E-cad expression in epithelia results in loosening of intercellular contacts. E-cad regulates the intracytoplasmic pool of α-cat and β-cat acts as a signal transducer molecule in response to upstream Wnt pathway (). Briefly, the Wnt pathway is initiated by the binding of an extracellular Wnt ligand to a surface receptor composed of Frizzled, a seven transmembrane (7TM) molecule and low-density lipoprotein receptor-related protein 5 or 6 (Lrp5/6). As a result of the Wnt pathway activation that mobilizes several intracytoplasmic molecules (including disheveled, adenomatous polyposis coli – APC binds axin and β-cat and inhibits glycogen synthase kinase 3β – and ΑΚΤ kinase) (; ; ), free cytoplasmic β-cat destruction is inhibited and β-cat translocates to the nucleus. Once in the nucleus, β-cat activates expression of genes such as cyclin D1 or c-MYC, otherwise repressed by the T cell factor/lymphoid enhancer factor (TCF/LEF) (). To achieve trans-activation, β-cat recruits a range of nuclear co-factors including CBP/p300, Brg-1, and the adaptor protein BCL9 (; ; ; ). Cad-free p120ctn can also trigger the nuclear translocation of β-cat through its association with the Vav2 small GTPase and activation of JNK kinase (; ). It is worth noting that TCF/LEF-binding sites have been identified in the CDH1 gene promoter, which may permit a feedback control loop where β-cat might activate E-cad mRNA production (). E-cad expression can also be regulated by microRNAs (not shown), such as miR200, which favor E-cad mRNA expression (). Cells with greater E-cad abundance can sequester and thereby inhibit the ability of β-catenin to translocate to the cell nucleus to derepress the activity of its DNA-binding factor TCF/LEF. When unable to engage in interactions, E-cad enters an endocytic uptake and is directed to early sorting endosomes from which they can either be recycled back to the cell surface by recycling endosomes or routed from late endosomes to proteasome where they undergo degradation (for details see the reviews by (; ; ). During infection with bacteria, the pathogen can either regulate the expression of the CDH1 gene and thereby the cell-surface abundance of E-cad or trigger the catalytic cleavage of E-cad. This can result in the release of a cytosolic pool of β-catenin acting as a downstream effector in the Wnt signaling pathway and induction of oncogenic signals. The sE-cad can associate with intact E-cad present on other cells to alter Cad-dependent cellular behavior. It can also interact with the EGFR molecule to activate the ERK signaling pathway.
Paper: The E-Cadherin Cleavage Associated to Pathogenic Bacteria Infections Can Favor Bacterial Invasion and Transmigration, Dysregulation of the Immune Response and Cancer Induction in Humans. Christian A. Devaux, et al. Front Microbiol. 2019;10:2598. PMC6857109, F1
Pathway figure: The E-cadherin (E-cad) interactions and signaling pathway
